L-ornithine(in) + L-leucine(out) + Na(+)(out) = L-ornithine(out) + L-leucine(in) + Na(+)(in)
Rhea reaction RHEA:74963

Left side:
- L-ornithine [L-ornithinium(1+)] (inside): CHEBI:46911; formula C5H13N2O2, charge 1; SMILES [NH3+]CCC[C@H]([NH3+])C(=O)[O-]
- L-leucine [L-leucine zwitterion] (outside): CHEBI:57427; formula C6H13NO2, charge 0; SMILES CC(C)C[C@H]([NH3+])C(=O)[O-]
- Na(+) [sodium(1+)] (outside): CHEBI:29101; formula Na, charge 1; SMILES [Na+]
Right side:
- L-ornithine [L-ornithinium(1+)] (outside): CHEBI:46911; formula C5H13N2O2, charge 1; SMILES [NH3+]CCC[C@H]([NH3+])C(=O)[O-]
- L-leucine [L-leucine zwitterion] (inside): CHEBI:57427; formula C6H13NO2, charge 0; SMILES CC(C)C[C@H]([NH3+])C(=O)[O-]
- Na(+) [sodium(1+)] (inside): CHEBI:29101; formula Na, charge 1; SMILES [Na+]
Reaction SMILES (left to right): [NH3+]CCC[C@H]([NH3+])C(=O)[O-].CC(C)C[C@H]([NH3+])C(=O)[O-].[Na+]>>[NH3+]CCC[C@H]([NH3+])C(=O)[O-].CC(C)C[C@H]([NH3+])C(=O)[O-].[Na+]
Status: approved, transport across a membrane, chemically balanced.

Enzymes curated in Swiss-Prot (3 proteins, 3 organisms):
- Rattus norvegicus (Rat): Slc7a7, Y+L amino acid transporter 1 (Q9R0S5; experimental; PMID:10777485)
- Homo sapiens (Human): SLC7A7, Y+L amino acid transporter 1 (Q9UM01; by similarity)
- Mus musculus (Mouse): Slc7a7, Y+L amino acid transporter 1 (Q9Z1K8; by similarity)

Literature: PMID:10777485
